CTSD (cathepsin D)
Signalling relations curated in SPIKE. Organism: Homo sapiens.

- Upstream: TP53 activates (+) CTSD by transcription regulation. Automated transfer [Riley 2008, PMID 18431400]
- Upstream: ESR1 activates (+) CTSD by transcription regulation [Elangovan 1980, PMID 6771293]
- Interacts with: PSAP (IP) [PMID 16713569]; MAPK1 (Y2H) [PMID 18624398]; Autolysosome [PMID 1324248]; CD4 (IP) [PMID 16189514]; MARCHF9 [PMID 17174307]; HBA2 [PMID 17112520]; H2AX (IP) [PMID 20000738]; APP [PMID 17112520]; Lysosome [PMID 8129953]